photosystem P840 reaction center cytochrome c551
KEGG ortholog K08942
Symbol: pscC

Modules
  Anoxygenic photosystem I (M00598)

Functional classification
  KEGG Orthology (KO) > Brite Hierarchies > Protein families: metabolism > Photosynthesis proteins
  Photosynthesis proteins > Anoxygenic photosystem > Green sulfur bacteria - Photosystem I related [OT] > Reaction center

References
  Oh-oka H et al. Viscosity dependence of the electron transfer rate from bound cytochrome c to P840 in the photosynthetic reaction center of the green sulfur bacterium Chlorobium tepidum. Biochemistry 36:9267-72 (1997) PMID:9230061
